Foxo1 (forkhead box O1)
Mus musculus, PhosphoSitePlus regulatory sites

Protein type: DNA-binding; Nuclear receptor co-regulator; Oncoprotein; Transcription factor
UniProt: Q9R1E0

Modified sites with a known effect (16):
- T24 phosphorylation: LPRQRSCtWPLPRPE | function: intracellular localization | process: transcription, inhibited | note: enhances hypoglycemic effect | PMID 10377430; 10698940; 22848439
- S209 phosphorylation: SSAGWKNsIRHNLSL | domain Forkhead | function: protein stabilization; intracellular localization | process: cell differentiation, altered; transcription, inhibited | PMID 24453252; 33229443
- S246 phosphorylation: EGGKSGKsPRRRAAS | function: molecular association, regulation; intracellular localization | process: apoptosis, induced; apoptosis, inhibited; transcription, induced; transcription, inhibited | protein binding: DUSP6 (induced) | PMID 22503562; 22848439; 25673854; 32075913
- S253 phosphorylation: SPRRRAAsMDNNSKF | function: protein degradation; molecular association, regulation; ubiquitination; intracellular localization; activity, inhibited; phosphorylation | process: cell cycle regulation; apoptosis, induced; cell motility, inhibited; transcription, induced; signaling pathway regulation; cell growth, induced; apoptosis, inhibited; transcription, inhibited | PMID 10377430; 10698940; 11375271; 20921625; 22848439; 25119572; 26929406; 28559285; 33503413; 33530926; 33786575; 34556581; 35197460; 35878408; 36870057
- S273 phosphorylation: RAAKKKAsLQSGQEG | process: apoptosis, induced; transcription, induced | PMID 33408127; 37263346
- S284 phosphorylation: GQEGPGDsPGSQFSK | function: molecular association, regulation; intracellular localization | process: transcription, inhibited | protein binding: DUSP6 (induced) | PMID 22503562; 22848439
- S295 phosphorylation: QFSKWPAsPGSHSND | function: molecular association, regulation; intracellular localization | process: transcription, inhibited | protein binding: DUSP6 (induced) | PMID 22503562; 22848439
- S316 phosphorylation: TFRPRTSsNASTISG | function: intracellular localization | process: transcription, inhibited | PMID 10698940
- S319 phosphorylation: PRTSSNAsTISGRLS | process: transcription, inhibited | note: enhances hypoglycemic effect | PMID 12724332; 22848439
- S326 phosphorylation: STISGRLsPIMTEQD | function: molecular association, regulation; intracellular localization | process: transcription, induced; transcription, inhibited | protein binding: DUSP6 (induced) | PMID 22503562; 22848439; 27875304
- S413 phosphorylation: PPNTSLNsPSPNYSK | function: molecular association, regulation; intracellular localization | process: transcription, inhibited | protein binding: DUSP6 (induced) | PMID 22503562; 22848439
- S415 phosphorylation: NTSLNSPsPNYSKYT | function: molecular association, regulation; intracellular localization | process: transcription, inhibited | protein binding: DUSP6 (induced) | PMID 22503562; 22848439
- S429 phosphorylation: TYGQSSMsPLPQMPM | domain FOXO_KIX_bdg | function: molecular association, regulation | process: transcription, inhibited | protein binding: DUSP6 (induced) | PMID 22848439
- S467 phosphorylation: KELLTSDsPPHNDIM | domain FOXO_KIX_bdg | function: molecular association, regulation; intracellular localization | process: transcription, inhibited | protein binding: DUSP6 (induced) | PMID 22503562; 22848439
- S475 phosphorylation: PPHNDIMsPVDPGVA | domain FOXO_KIX_bdg | function: molecular association, regulation; intracellular localization | process: transcription, inhibited | protein binding: DUSP6 (induced) | PMID 22503562; 22848439
- S499 phosphorylation: NVMMGPNsVMPAYGS | domain FOXO_KIX_bdg | process: transcription, inhibited | PMID 12724332
